an N(4)-{alpha-D-Man-(1->3)-[beta-D-Gal-(1->4)-beta-D-GlcNAc-(1->2)-alpha-D-Man-(1->6)]-beta-D-Man-(1->4)-beta-D-GlcNAc-(1->4)-beta-D-GlcNAc}-L-asparaginyl-[protein] + H2O = an N(4)-{beta-D-Gal-(1->4)-beta-D-GlcNAc-(1->2)-alpha-D-Man-(1->6)-beta-D-Man-(1->4)-beta-D-GlcNAc-(1->4)-beta-D-GlcNAc}-L-asparaginyl-[protein] + D-mannose
Rhea reaction RHEA:84291

Participants:
- an N(4)-{alpha-D-Man-(1->3)-[beta-D-Gal-(1->4)-beta-D-GlcNAc-(1->2)-alpha-D-Man-(1->6)]-beta-D-Man-(1->4)-beta-D-GlcNAc-(1->4)-beta-D-GlcNAc}-L-asparaginyl-[protein]: GENERIC:20339; reactive part an N(4)-{alpha-D-Man-(1->3)-[beta-D-Gal-(1->4)-beta-D-GlcNAc-(1->2)-alpha-D-Man-(1->6)]-beta-D-Man-(1->4)-beta-D-GlcNAc-(1->4)-beta-D-GlcNAc}-L-Asn residue (CHEBI:233668)
- H2O [water]: CHEBI:15377; formula H2O, charge 0; SMILES O
- an N(4)-{beta-D-Gal-(1->4)-beta-D-GlcNAc-(1->2)-alpha-D-Man-(1->6)-beta-D-Man-(1->4)-beta-D-GlcNAc-(1->4)-beta-D-GlcNAc}-L-asparaginyl-[protein]: GENERIC:20340; reactive part an N(4)-{beta-D-Gal-(1->4)-beta-D-GlcNAc-(1->2)-alpha-D-Man-(1->6)-beta-D-Man-(1->4)-beta-D-GlcNAc-(1->4)-beta-D-GlcNAc}-L-Asn residue (CHEBI:233669)
- D-mannose [D-mannopyranose]: CHEBI:4208; formula C6H12O6, charge 0; SMILES OC[C@H]1OC(O)[C@@H](O)[C@@H](O)[C@@H]1O
Reaction SMILES (left to right): *N[C@@H](CC(=O)N[C@@H]1O[C@H](CO)[C@@H](O[C@@H]2O[C@H](CO)[C@@H](O[C@@H]3O[C@H](CO[C@H]4O[C@H](CO)[C@@H](O)[C@H](O)[C@@H]4O[C@@H]4O[C@H](CO)[C@@H](O[C@@H]5O[C@H](CO)[C@H](O)[C@H](O)[C@H]5O)[C@H](O)[C@H]4NC(C)=O)[C@@H](O)[C@H](O[C@H]4O[C@H](CO)[C@@H](O)[C@H](O)[C@@H]4O)[C@@H]3O)[C@H](O)[C@H]2NC(C)=O)[C@H](O)[C@H]1NC(C)=O)C(*)=O.[H]O[H]>>*N[C@@H](CC(=O)N[C@@H]1O[C@H](CO)[C@@H](O[C@@H]2O[C@H](CO)[C@@H](O[C@@H]3O[C@H](CO[C@H]4O[C@H](CO)[C@@H](O)[C@H](O)[C@@H]4O[C@@H]4O[C@H](CO)[C@@H](O[C@@H]5O[C@H](CO)[C@H](O)[C@H](O)[C@H]5O)[C@H](O)[C@H]4NC(C)=O)[C@@H](O)[C@H](O)[C@@H]3O)[C@H](O)[C@H]2NC(C)=O)[C@H](O)[C@H]1NC(C)=O)C(*)=O.OC[C@H]1OC(O)[C@@H](O)[C@@H](O)[C@@H]1O
Status: approved, chemically balanced.

Literature: PMID:35939855
